Organism: Pseudomonas aeruginosa PAO1
Location: Outer Membrane
General function: transport, siderophore transport
Specific function: transporter activity, receptor activity, siderophore transmembrane transporter activity, iron ion binding

Protein: probable outer membrane protein precursor (PA4837)